Relations of Homo sapiens HRES1 in Comparative Toxicogenomics Database, through Pathway Commons
Pathway Commons computed the links between genes from records about chemicals. Many just mean that two genes share a chemical or a treatment in the cited papers.

HRES1 is affected by CGP 52608 [PMID 28238834].
HRES1 is in a complex with RORA.